Reactions and enzymes of one metabolic pathway
1. chlorophyllide a2 + dioxygen + NADPH + H+ = 71-hydroxychlorophyllide a2 + H2O + NADP+
   enzyme:  (EC SPONTANEOUS)
   note: |FRAME: CHLOROPHYLL-B "Chlorophyll b"| is required for the assembly of stable light-harvesting complexes (LHCs) in the chloroplast of green algae, cyanobacteria and plants|CITS: [10758481][15086960]|. Contains a mononuclear iron centre |CITS: [15086960]|. The enzyme catalyses two successive hydroxylations at the 7-methyl group of |FRAME: CHLOROPHYLLIDE-A|. The second step yields the aldehyde hydrate, which loses H2O spontaneously to form |FRAME: CPD-7014| |CITS: [10758481]|. |FRAME: CHLOROPHYLL-A "Chlorophyll a"| and protochlorophyllide a are not substrates |CITS: [10758481]|.; natural substrates
   ids: MetaCyc RXN-21288
2. 71-hydroxychlorophyllide a2 + dioxygen + NADPH + H+ = 71-dihydroxychlorophyllide a2 + H2O + NADP+
   enzyme:  (EC SPONTANEOUS)
   note: |FRAME: CHLOROPHYLL-B "Chlorophyll b"| is required for the assembly of stable light-harvesting complexes (LHCs) in the chloroplast of green algae, cyanobacteria and plants|CITS: [10758481][15086960]|. Contains a mononuclear iron centre |CITS: [15086960]|. The enzyme catalyses two successive hydroxylations at the 7-methyl group of |FRAME: CHLOROPHYLLIDE-A|. The second step yields the aldehyde hydrate, which loses H2O spontaneously to form |FRAME: CPD-7014| |CITS: [10758481]|. |FRAME: CHLOROPHYLL-A "Chlorophyll a"| and protochlorophyllide a are not substrates |CITS: [10758481]|.; natural substrates
   ids: MetaCyc RXN-21289
3. chlorophyllide b2 + phytyl diphosphate + H+ = chlorophyll b2 + diphosphate
   enzyme: chlorophyll synthase (EC 2.5.1.62) [Arabidopsis thaliana CHLG]
   note: natural substrates
   ids: MetaCyc RXN-21291
4. 71-dihydroxychlorophyllide a2 = chlorophyllide b2 + H2O
   enzyme: no enzyme assigned
   note: natural substrates
   ids: MetaCyc RXN-21290
Gene names in square brackets are Swiss-Prot proteins with that EC number.

Pathway: chlorophyll b2 biosynthesis (MetaCyc pathway; reactions matched in BKMS-react)